Kinetic measurements of one enzymatic reaction
Apis mellifera: alpha-glucosidase (EC 3.2.1.20), Q17058. Source: Purification and substrate specificity of honeybee, Apis mellifera L., alpha-glucosidase III (PMID 11515546).
  - forward direction; rate law Michaelis-Menten; pH 5.5, 35 °C; Km(p-Nitrophenyl-alpha-D-glucoside) 0.013 M, Vmax 0.275 g/(s g, kcat/Km(p-Nitrophenyl-alpha-D-glucoside) 8000 M^-1 s^-1, concentration(unknown compound) 0.0012 mg/ml, kcat 104 s^-1, concentration(p-Nitrophenyl-alpha-D-glucoside) 0.005 to 0.02 M
Arabidopsis thaliana: beta-glucosidase (EC 3.2.1.21), BGLU46 (O80690). Source: Arabidopsis thaliana beta-Glucosidases BGLU45 and BGLU46 hydrolyse monolignol glucosides (PMID 16814332).
  - forward direction; tissue shoot
Aspergillus nidulans: alpha-glucosidase (EC 3.2.1.20).
  - forward direction; rate law Michaelis-Menten; recombinant; pH 5.5, 45 °C; kcat/Km(p-Nitrophenyl-alpha-D-glucoside) 470 M^-1 s^-1, Km(p-Nitrophenyl-alpha-D-glucoside) 0.0013 M, kcat 0.61 s^-1
Bacillus cereus: oligo-1,6-glucosidase (EC 3.2.1.10).
  - forward direction; recombinant; pH 7, 35 °C; kcat 483 s^-1, Km(p-Nitrophenyl-alpha-D-glucoside) 0.0008 M, kcat/Km(p-Nitrophenyl-alpha-D-glucoside) 6.03e+05 M^-1 s^-1, concentration(p-Nitrophenyl-alpha-D-glucoside) 0 to 0.002 M
Pyrococcus furiosus: alpha-glucosidase (EC 3.2.1.20). Source: Purification and characterization of an alpha-glucosidase from a hyperthermophilic archaebacterium, Pyrococcus furiosus, exhibiting a temperature optimum of 105 to 115 degrees C (PMID 2163383).
  - forward direction; rate law Michaelis-Menten; pH 5.5, 108 °C; concentration(p-Nitrophenyl-alpha-D-glucoside) 0 to 0.02 M, Vmax 0.004783 mol s^-1 g^-1, Km(p-Nitrophenyl-alpha-D-glucoside) 0.00026 M
  - forward direction; inhibited by Maltose; rate law Competitive inhibition; pH 5.5, 108 °C; concentration(Maltose) 0 to 0.1 M, concentration(p-Nitrophenyl-alpha-D-glucoside) 0.0001 to 0.0005 M, Ki(Maltose) 0.0143 M
Rattus norvegicus: alpha-glucosidase (EC 3.2.1.20), Gaa (Q6P7A9). Source: Effects of several alcohols on glycosidase activities in rat liver and brain (PMID 1499277).
  - forward direction; tissue liver; rate law Michaelis-Menten; pH 4.5, 37 °C; Vmax 1.917e-08 ± 1.667e-09 katal g^-1, concentration(p-Nitrophenyl-alpha-D-glucoside) 0.0002 to 0.0024 M, Km(p-Nitrophenyl-alpha-D-glucoside) 0.00252 ± 0.0002 M
  - forward direction; tissue liver; rate law Michaelis-Menten; pH 4.5, 37 °C; Vmax 2.083e-08 ± 1.333e-09 katal g^-1, concentration(p-Nitrophenyl-alpha-D-glucoside) 0.0002 to 0.0024 M, Km(p-Nitrophenyl-alpha-D-glucoside) 0.0024 ± 0.00016 M
  - forward direction; tissue liver; rate law Michaelis-Menten; pH 4.5, 37 °C; Vmax 1.767e-08 ± 8.334e-10 katal g^-1, concentration(p-Nitrophenyl-alpha-D-glucoside) 0.0002 to 0.0024 M, Km(p-Nitrophenyl-alpha-D-glucoside) 0.00261 ± 0.00037 M
  - forward direction; tissue liver; rate law Michaelis-Menten; pH 4.5, 37 °C; concentration(p-Nitrophenyl-alpha-D-glucoside) 0.0002 to 0.0024 M, Km(p-Nitrophenyl-alpha-D-glucoside) 0.00276 ± 0.00053 M, Vmax 1.933e-08 ± 3.167e-09 katal g^-1
  - forward direction; tissue liver; rate law Michaelis-Menten; pH 4.5, 37 °C; Km(p-Nitrophenyl-alpha-D-glucoside) 0.00265 ± 0.00026 M, concentration(p-Nitrophenyl-alpha-D-glucoside) 0.0002 to 0.0024 M, Vmax 1.95e-08 ± 2e-09 katal g^-1
  - forward direction; tissue brain; rate law Michaelis-Menten; pH 4.5, 37 °C; concentration(p-Nitrophenyl-alpha-D-glucoside) 0.0002 to 0.0064 M, Km(p-Nitrophenyl-alpha-D-glucoside) 0.0024 ± 0.00013 M, Vmax 3.033e-08 ± 2.5e-09 katal g^-1
  - forward direction; tissue brain; rate law Michaelis-Menten; pH 4.5, 37 °C; concentration(p-Nitrophenyl-alpha-D-glucoside) 0.0002 to 0.0064 M, Km(p-Nitrophenyl-alpha-D-glucoside) 0.00222 ± 9e-05 M, Vmax 3e-08 ± 1e-09 katal g^-1
  - forward direction; tissue brain; rate law Michaelis-Menten; pH 4.5, 37 °C; concentration(p-Nitrophenyl-alpha-D-glucoside) 0.0002 to 0.0064 M, Km(p-Nitrophenyl-alpha-D-glucoside) 0.00237 ± 0.00019 M, Vmax 2.95e-08 ± 2e-09 katal g^-1
  - forward direction; tissue brain; rate law Michaelis-Menten; pH 4.5, 37 °C; concentration(p-Nitrophenyl-alpha-D-glucoside) 0.0002 to 0.0064 M, Km(p-Nitrophenyl-alpha-D-glucoside) 0.00252 ± 0.00026 M, Vmax 2.7e-08 ± 3.167e-09 katal g^-1
  - forward direction; tissue brain; rate law Michaelis-Menten; pH 4.5, 37 °C; concentration(p-Nitrophenyl-alpha-D-glucoside) 0.0002 to 0.0064 M, Km(p-Nitrophenyl-alpha-D-glucoside) 0.00259 ± 0.0001 M, Vmax 3.05e-08 ± 1.667e-10 katal g^-1
Saccharomyces cerevisiae: alpha-glucosidase (EC 3.2.1.20). Source: Effect of glucose on the activity and the kinetics of the maltose-uptake system and of alpha-glucosidase in Saccharomyces cerevisiae (PMID 5809715).
  - forward direction; rate law Michaelis-Menten; 28 °C; Km(p-Nitrophenyl-alpha-D-glucoside) 0.0005 M
Solanum tuberosum: alpha-glucosidase (EC 3.2.1.20), mal2 (Q9LEC9). Source: Copy-DNA cloning and characterisation of a potato alpha-glucosidase: expression in Escherichia coli and effects of down-regulation in transgenic potato (PMID 11469591).
  - forward direction; tissue stolon; recombinant; pH 6.8, 30 °C; concentration(p-Nitrophenyl-alpha-D-glucoside) 0.001 to 0.1 M, Km(p-Nitrophenyl-alpha-D-glucoside) 0.0081 M, kcat 69.6 s^-1, concentration(unknown compound) 0.015 mg/ml
Streptococcus mutans: glucan 1,6-alpha-glucosidase (EC 3.2.1.70), dexB (Q99040). Source: Structural elements in dextran glucosidase responsible for high specificity to long chain substrate (PMID 16503208).
  - forward direction; rate law Michaelis-Menten; recombinant; pH 6, 37 °C; kcat/Km(p-Nitrophenyl-alpha-D-glucoside) 4.28e+05 M^-1 s^-1, kcat 235 s^-1, concentration(unknown compound) 5.48e-10 to 6.8e-06 M, Km(p-Nitrophenyl-alpha-D-glucoside) 0.000549 M, concentration(p-Nitrophenyl-alpha-D-glucoside) 0.0002 to 0.064 M
  - forward direction
Sulfolobus solfataricus: alpha-D-xyloside xylohydrolase (EC 3.2.1.177), xylS (Q9P999). Source: Identification and molecular characterization of the first alpha -xylosidase from an archaeon (PMID 10801892).
  - forward direction; recombinant; pH 5.5, 65 °C; kcat/Km(p-Nitrophenyl-alpha-D-glucoside) 20 M^-1 s^-1, kcat 0.05 ± 0 s^-1, concentration(unknown compound) 0.005 to 0.01 mg/ml, Km(p-Nitrophenyl-alpha-D-glucoside) 0.00205 ± 0.00044 M, concentration(p-Nitrophenyl-alpha-D-glucoside) 0.0002 to 0.1 M
Thermococcus sp.: alpha-glucosidase (EC 3.2.1.20).
  - forward direction; pH 7.4, 75 °C; concentration(p-Nitrophenyl-alpha-D-glucoside) 0.0002 to 0.008 M, Km(p-Nitrophenyl-alpha-D-glucoside) 0.00041 M, Vmax 0.003033 mol s^-1 g^-1
  - forward direction; pH 6.8, 75 °C; Km(p-Nitrophenyl-alpha-D-glucoside) 0.0082 M, concentration(p-Nitrophenyl-alpha-D-glucoside) 0.0002 to 0.008 M
  - forward direction; rate law Competitive inhibition; pH 7.4, 75 °C; concentration(Palatinose) 0 to 0.06 M, Ki(Palatinose) 0.011 M
  - forward direction; rate law Competitive inhibition; pH 7.4, 75 °C; concentration(Cellobiose) 0 to 0.06 M, Ki(Cellobiose) 0.03 M
Thermococcus sp.: alpha-glucosidase (EC 3.2.1.20). Source: Properties and stabilization of an extracellular alpha-glucosidase from the extremely thermophilic archaebacteria Thermococcus strain AN1: enzyme activity at 130 degrees C (PMID 8547344).
  - forward direction; pH 6.8, 75 °C; Km(p-Nitrophenyl-alpha-D-glucoside) 0.00056 M, concentration(p-Nitrophenyl-alpha-D-glucoside) 0.0002 to 0.008 M
  - forward direction; pH 6.8, 75 °C; Km(p-Nitrophenyl-alpha-D-glucoside) 0.003 M, concentration(p-Nitrophenyl-alpha-D-glucoside) 0.0002 to 0.008 M
  - forward direction; pH 6.8, 75 °C; Km(p-Nitrophenyl-alpha-D-glucoside) 0.0086 M, concentration(p-Nitrophenyl-alpha-D-glucoside) 0.0002 to 0.008 M
  - forward direction; pH 6.8, 75 °C; Km(p-Nitrophenyl-alpha-D-glucoside) 0.00071 M, concentration(p-Nitrophenyl-alpha-D-glucoside) 0.0002 to 0.008 M
  - forward direction; inhibited by Nigerose; rate law Competitive inhibition; pH 7.4, 75 °C; concentration(Nigerose) 0 to 0.005 M, Ki(Nigerose) 0.002 M
  - forward direction; inhibited by Panose; rate law Competitive inhibition; pH 7.4, 75 °C; concentration(Panose) 0 to 0.03 M, Ki(Panose) 0.013 M
  - forward direction; inhibited by Isomaltose; rate law Competitive inhibition; pH 7.4, 75 °C; concentration(Isomaltose) 0 to 0.06 M, Ki(Isomaltose) 0.014 M
  - forward direction; inhibited by Turanose; rate law Competitive inhibition; pH 7.4, 75 °C; Ki(Turanose) 0.017 M, concentration(Turanose) 0 to 0.06 M
  - forward direction; inhibited by Maltose; rate law Competitive inhibition; pH 7.4, 75 °C; Ki(Maltose) 0.0156 M, concentration(Maltose) 0 to 0.06 M
Thermotoga maritima: alpha-glucosidase (EC 3.2.1.20), aglA (O33830). Source: Thermotoga maritima AglA, an extremely thermostable NAD+-, Mn2+-, and thiol-dependent alpha-glucosidase (PMID 10972187).
  - forward direction; recombinant; pH 7, 60 °C; Vmax 0.0001657 mol s^-1 g^-1, kcat 9.12 s^-1, concentration(p-Nitrophenyl-alpha-D-glucoside) 0.003 M, Km(p-Nitrophenyl-alpha-D-glucoside) 0.00023 M, concentration(unknown compound) 0.063 mg/ml

Reaction: H2O + p-Nitrophenyl-alpha-D-glucoside <-> alpha-D-Glucose + p-Nitrophenol (SABIO-RK)
MetaNetX Reaction: MNXR132790